Organism: Mus musculus

Receptors in cell-cell communication lists:
1. Vipr1 (Vasoactive intestinal polypeptide receptor 1): listed by Baccin 2020, Cain 2020, CellTalkDB, ConnectomeDB2025, Ding 2016, LIANA mouse consensus, NeuronChatDB, NicheNet v1, OmniPath ligrecextra, Skelly 2018, Yuzwa 2016; Neuropeptide; stimulation; secreted ligand; curators' verdict: not expressed; PMID 10835102, 11897681, 16930633, 8791009, 9928018, 11931347, 12429744, 36385145, 12488235, 32807782
2. Adcyap1r1 (Pituitary adenylate cyclase-activating polypeptide type I receptor): listed by Baccin 2020, Cain 2020, CellChatDB v2, CellTalkDB, ConnectomeDB2025, LIANA mouse consensus, NeuronChatDB, NicheNet v1, Skelly 2018, Yuzwa 2016; PACAP signalling; secreted signaling; Neuropeptide; secreted ligand; curators' verdict: not expressed; PMID 21350482, 31284862, 10100920, 10583729, 11931347, 12429744, 16930633, 8146174, 8253796, 8703026
3. Vipr2 (Vasoactive intestinal polypeptide receptor 2): listed by Baccin 2020, Cain 2020, CellTalkDB, ConnectomeDB2025, LIANA mouse consensus, NeuronChatDB, NicheNet v1, OmniPath ligrecextra, Skelly 2018, Yuzwa 2016; Neuropeptide; inferred from the human pair; stimulation; secreted ligand; curators' verdict: not expressed; PMID 11193817, 27453364, 16930633, 9928018, 11931347, 11978642, 12488235, 8146174, 35477937
4. Sctr (Secretin receptor): listed by Baccin 2020, Cain 2020, ConnectomeDB2025, LIANA mouse consensus, NicheNet v1, Skelly 2018, Yuzwa 2016; inferred from the human pair; predicted; secreted ligand; curators' verdict: not expressed; PMID 1335692
5. Adrb3 (Beta-3 adrenergic receptor): listed by CellTalkDB, LIANA mouse consensus, NicheNet v1, OmniPath ligrecextra; predicted; PMID 25056115, 32196115
6. Ramp2 (Receptor activity-modifying protein 2): listed by CellTalkDB, LIANA mouse consensus, NicheNet v1, OmniPath ligrecextra; predicted; PMID 23745705
7. Ramp3 (Receptor activity-modifying protein 3): listed by CellTalkDB, LIANA mouse consensus, NicheNet v1, OmniPath ligrecextra; predicted; PMID 23745705
8. Adrb2 (Beta-2 adrenergic receptor): listed by LIANA mouse consensus, NicheNet v1, OmniPath ligrecextra; predicted; PMID 32196115
9. Dpp4 (Dipeptidyl peptidase 4): listed by CellTalkDB, LIANA mouse consensus, OmniPath ligrecextra; PMID 29451201, 21314817
10. Gpr20 (G protein-coupled receptor 20): listed by LIANA mouse consensus, NicheNet v1, OmniPath ligrecextra; predicted; PMID 32196115
11. Pth1r (Parathyroid hormone/parathyroid hormone-related peptide receptor): listed by LIANA mouse consensus, NicheNet v1, OmniPath ligrecextra; predicted; PMID 32196115
12. Tshr (Thyrotropin receptor): listed by LIANA mouse consensus, NicheNet v1, OmniPath ligrecextra; predicted; PMID 32196115
13. Gpr84 (G protein-coupled receptor 84): listed by LIANA mouse consensus, NicheNet v1; predicted
14. A0A0R4J100: listed by OmniPath ligrecextra; PMID 32196115
15. Adora2a (Adenosine receptor A2a): listed by NicheNet v1; predicted
16. Adora2b (Adenosine receptor A2b): listed by NicheNet v1; predicted
17. Adrb1 (Beta-1 adrenergic receptor): listed by NicheNet v1; predicted
18. Avpr2 (Vasopressin V2 receptor): listed by NicheNet v1; predicted
19. Calcr (Calcitonin receptor): listed by NicheNet v1; predicted
20. Calcrl (Calcitonin gene-related peptide type 1 receptor): listed by NicheNet v1; predicted
21. Crhr1 (Corticotropin-releasing hormone receptor 1): listed by NicheNet v1; predicted
22. Crhr2 (Corticotropin-releasing hormone receptor 2): listed by NicheNet v1; predicted
23. Drd1 (Dopamine receptor D1): listed by NicheNet v1; predicted
24. Drd5 (Dopamine receptor D5): listed by NicheNet v1; predicted
25. Fshr (Follicle-stimulating hormone receptor): listed by NicheNet v1; predicted
26. Gcgr (Glucagon receptor): listed by NicheNet v1; predicted
27. Ghrhr (Growth hormone-releasing hormone receptor): listed by NicheNet v1; predicted
28. Gipr (Gastric inhibitory polypeptide receptor): listed by NicheNet v1; predicted
29. Glp1r (Glucagon-like peptide 1 receptor): listed by NicheNet v1; predicted
30. Glp2r (Glucagon-like peptide 2 receptor): listed by NicheNet v1; predicted
31. Gpbar1 (G protein-coupled bile acid receptor 1): listed by NicheNet v1; predicted
32. Gpr15 (G protein-coupled receptor 15): listed by NicheNet v1; predicted
33. Gpr150 (Probable G protein-coupled receptor 150): listed by NicheNet v1; predicted
34. Gpr176 (G protein-coupled receptor 176): listed by NicheNet v1; predicted
35. Gpr25 (C-X-C chemokine receptor GPR25): listed by NicheNet v1; predicted
36. Gpr27 (Probable G protein-coupled receptor 27): listed by NicheNet v1; predicted
37. Gpr45 (Protein carrier GPR45): listed by NicheNet v1; predicted
38. Gpr83 (G protein-coupled receptor 83): listed by NicheNet v1; predicted
39. H7BX37: listed by OmniPath ligrecextra; PMID 1335692
40. Hrh2 (Histamine H2 receptor): listed by NicheNet v1; predicted
41. Htr4 (5-hydroxytryptamine receptor 4): listed by NicheNet v1; predicted
42. Htr6 (5-hydroxytryptamine receptor 6): listed by NicheNet v1; predicted
43. Htr7 (5-hydroxytryptamine receptor 7): listed by NicheNet v1; predicted
44. Lhcgr (Lutropin-choriogonadotropic hormone receptor): listed by NicheNet v1; predicted
45. Mc1r (Melanocyte-stimulating hormone receptor): listed by NicheNet v1; predicted
46. Mc2r (Adrenocorticotropic hormone receptor): listed by NicheNet v1; predicted
47. Mc3r (Melanocortin receptor 3): listed by NicheNet v1; predicted
48. Mc4r (Melanocortin receptor 4): listed by NicheNet v1; predicted
49. Mc5r (Melanocortin receptor 5): listed by NicheNet v1; predicted
50. Npsr1 (Neuropeptide S receptor): listed by NicheNet v1; predicted
51. Ntrk1 (High affinity nerve growth factor receptor): listed by NicheNet v1; predicted
52. Ntrk2 (BDNF/NT-3 growth factors receptor): listed by NicheNet v1; predicted
53. Ptgdr (Prostaglandin D2 receptor): listed by NicheNet v1; predicted
54. Ptger2 (Prostaglandin E2 receptor EP2 subtype): listed by NicheNet v1; predicted
55. Ptger4 (Prostaglandin E2 receptor EP4 subtype): listed by NicheNet v1; predicted
56. Ptgir (Prostacyclin receptor): listed by NicheNet v1; predicted
57. Pth2r (Parathyroid hormone 2 receptor): listed by NicheNet v1; predicted
58. Ramp1 (Receptor activity-modifying protein 1): listed by NicheNet v1; predicted
59. Rxfp1 (Relaxin receptor 1): listed by NicheNet v1; predicted
60. Rxfp2 (Relaxin receptor 2): listed by NicheNet v1; predicted
61. Taar1 (Trace amine-associated receptor 1): listed by NicheNet v1; predicted

Ligand: Adcyap1
Protein name: Pituitary adenylate cyclase-activating polypeptide